altered, inner ear development
Key event 1930, AOP-Wiki

Level of organisation: Organ
Organ: ear
Component: process otic vesicle formation (GO:0030916), action abnormal
Upstream events: Increase, Cell death
Downstream events: Reduced, Hearing
Taxa (evidence): zebrafish (high)
Life stages: Embryo (high)
Sex: Unspecific (high)

Part of:
- GSK3beta inactivation leading to increased mortality via defects in developing inner ear (AOP 410, as key event)

How it works:
Zebrafish:
The zebrafish (Danio rerio), a genetically tractable vertebrate, lends itself particularly well as a model system in which to study the ear. Zebrafish do not possess outer or middle ears, but have a fairly typical vertebrate inner ear, the normal development and anatomy of which has been described in a series of atlas-type papers (Haddon and Lewis, 1996; Bang, Sewell and Malicki, 2001). Although the zebrafish ear does not contain a specialized hearing organ—there is no equivalent of the mammalian cochlea—many features are conserved with other vertebrate species (Whitfield, 2002).
Inner ear develops from an ectodermal thickening, the otic placode, visible on either side of the hindbrain from mid-somite stages. In the zebrafish, this placode cavitates to form a hollow ball of epithelium, the otic vesicle, from which all structures of the membranous labyrinth and the neurons of the statoacoustic (VIIIth) ganglion arise (Haddon and Lewis, 1996; Whitfield et al., 2002).
The mature organ, found in all jawed vertebrates, has two functions: it serves as an auditory system, which detects sound waves, and as a vestibular system, which detects linear and angular accelerations, enabling the organism to maintain balance (Whitfield et al., 1996).

How it is measured or detected:
Zebrafish:
- Direct observation of internal anatomic structures of zebrafish embryos. Defects visible under the dissecting microscope (Whitfield, 2002)
- Comparison of swimming patterns with wild-type fish. Dog-eared embryos are less responsive to vibrational stimuli, fail to maintain balance when swimming, and may circle when disturbed, a behavior characteristic of fish with vestibular defects (Nicolson et al., 1998)
- High-throughput behavioral screening method for detecting auditory response defects in zebrafish. Assay monitors a rapid escape reflex in response to a loud sound (Bang et al., 2002).

Taxonomic applicability:
Evidence was provided for Zebrafish, Chick and Mouse (Whitfield, 2015)

References:
Bang, P. I. et al. (2002) ‘High-throughput behavioral screening method for detecting auditory response defects in zebrafish’, Journal of Neuroscience Methods, 118(2), pp. 177–187. doi: 10.1016/S0165-0270(02)00118-8.
Bang, P. I., Sewell, W. F. and Malicki, J. J. (2001) ‘Morphology and cell type heterogeneities of the inner ear epithelia in adult and juvenile zebrafish (Danio rerio)’, Journal of Comparative Neurology, 438(2), pp. 173–190. doi: 10.1002/cne.1308.
Haddon, C. and Lewis, J. (1996) ‘Early ear development in the embryo of the zebrafish, Danio rerio’, Journal of Comparative Neurology, 365(1), pp. 113–128. doi: 10.1002/(SICI)1096-9861(19960129)365:1<113::AID-CNE9>3.0.CO;2-6.
Nicolson, T. et al. (1998) ‘Genetic analysis of vertebrate sensory hair cell mechanosensation: The zebrafish circler mutants’, Neuron, 20(2), pp. 271–283. doi: 10.1016/S0896-6273(00)80455-9.
Uribe, P. M. et al. (2013) ‘Aminoglycoside-Induced Hair Cell Death of Inner Ear Organs Causes Functional Deficits in Adult Zebrafish (Danio rerio)’, PLoS ONE, 8(3), p. 58755. doi: 10.1371/journal.pone.0058755.
Whitfield, T. T. et al. (1996) ‘Mutations affecting development of the zebrafish inner ear and lateral line’, Development, 123, pp. 241–254. doi: 10.1242/dev.123.1.241.
Whitfield, T. T. et al. (2002) ‘Development of the zebrafish inner ear’, Developmental Dynamics, 223(4), pp. 427–458. doi: 10.1002/dvdy.10073.
Whitfield, T. T. (2002) ‘Zebrafish as a Model for Hearing and Deafness’, J Neurobiol, 53, pp. 157–171. doi: 10.1002/neu.10123.
Whitfield, T. T. (2015) ‘Development of the inner ear’, Current Opinion in Genetics and Development, 32, pp. 112–118. doi: 10.1016/j.gde.2015.02.006.